dihydrosterculate (cpd26864) in ModelSEED biochemistry

formula C19H35O2, charge -1, mass 296.0; SMILES CCCCCCCCC1CC1CCCCCCCC(=O)[O-]; InChIKey PDXZQLDUVAKMBQ-UHFFFAOYSA-M

Synonyms: dihydrosterculic acid

MetaCyc DIHYDROSTERCULIC-ACID

Formed in:
- S-Adenosyl-L-methionine + Oleate <=> S-Adenosyl-homocysteine + H+ + dihydrosterculate (rxn24288, EC 2.1.1.79)
Consumed in:
- dihydrosterculate => 2 H+ + Sterculic acid (rxn24290)